WJ1398-1
Homo sapiens, Comparative Toxicogenomics Database, MeSH C000588915

Interactions in context:
- WJ1398-1 inhibits the reaction [TGFB1 protein results in increased phosphorylation of AKT1 protein] (PMID 24727557)
- WJ1398-1 inhibits the reaction [TGFB1 protein results in decreased expression of CDH1 protein] (PMID 24727557)
- WJ1398-1 inhibits the reaction [TGFB1 protein results in increased expression of MMP9 mRNA] (PMID 24727557)
- WJ1398-1 inhibits the reaction [TGFB1 protein results in increased expression of MMP9 protein] (PMID 24727557)
- WJ1398-1 inhibits the reaction [TGFB1 protein results in increased activity of SMAD2 protein] (PMID 24727557)
- WJ1398-1 inhibits the reaction [TGFB1 protein results in increased phosphorylation of and affects the localization of SMAD2 protein] (PMID 24727557)
- WJ1398-1 inhibits the reaction [TGFB1 protein results in increased expression of SNAI1 mRNA] (PMID 24727557)
- WJ1398-1 inhibits the reaction [TGFB1 protein results in increased expression of SNAI1 protein] (PMID 24727557)
- WJ1398-1 inhibits the reaction [TGFB1 protein results in increased expression of VIM mRNA] (PMID 24727557)
- WJ1398-1 inhibits the reaction [TGFB1 protein results in increased expression of VIM protein] (PMID 24727557)
- WJ1398-1 inhibits the reaction [TGFB1 protein results in increased phosphorylation of TGFBR1 protein] (PMID 24727557)

Effects on cell and tissue processes:
- WJ1398-1 inhibits the reaction [TGFB1 protein results in increased cell migration], in HCT116 Cells (PMID 24727557)
- WJ1398-1 inhibits the reaction [TGFB1 protein results in increased cell migration], in Colon, Tumor Cells, Cultured (PMID 24727557)
- WJ1398-1 inhibits the reaction [TGFB1 results in increased cell population proliferation], in Colon, Cell Line, Tumor (PMID 24727557)
